KCNMB3: pathway-derived functional interactions
Reactome functional interaction network. Organism: Homo sapiens.

- KCNMB3 is acted on by [catalysis] PRKG1, PRKG2.
- KCNMB3 is functionally linked, without direction, to [same complex] KCNMA1.